MNXR206980: reaction in the MetaNetX namespace

Reaction: PMF [side 1] + Threonyl-Phenylalanyl-Arginine [side 1] = PMF [side 2] + Threonyl-Phenylalanyl-Arginine [side 2]
Mass and charge balanced. Transport between compartments.

The same reaction in each source database:
- VMH THRPHEARGt: h [extracellular] + Threonyl-Phenylalanyl-Arginine [extracellular] => h [cytosol] + Threonyl-Phenylalanyl-Arginine [cytosol]
